MNXR120865: reaction in the MetaNetX namespace

Reaction: NADH + 4-hydroxyprotoasukamycin + H(+) + O2 = asukamycin + NAD(+) + H2O
Mass and charge balanced.
Compounds:
- NADH (MNXM10; chebi:57945), C21H27N7O14P2, charge -2, SMILES NC(=O)C1=CN([C@@H]2O[C@H](COP(=O)([O-])OP(=O)([O-])OC[C@H]3O[C@@H](N4C=NC5=C4N=CN=C5N)[C@H](O)[C@@H]3O)[C@@H](O)[C@H]2O)C=CC1
- 4-hydroxyprotoasukamycin (MNXM162739; chebi:90902), C31H34N2O6, charge 0, SMILES O=C(/C=C/C=C/C=C/C1CCCCC1)NC1=C[C@@](O)(/C=C/C=C/C=C/C(=O)NC2=C(O)CCC2=O)C=CC1=O
- H(+) (MNXM1; mnx:PROTON), H, charge 1, SMILES [H+]
- O2 (MNXM735438; chebi:15379), O2, charge 0, SMILES O=O
- asukamycin (MNXM42898; chebi:73481), C31H34N2O7, charge 0, SMILES O=C(/C=C/C=C/C=C/C1CCCCC1)NC1=C[C@@](O)(/C=C/C=C/C=C/C(=O)NC2=C(O)CCC2=O)[C@@H]2O[C@@H]2C1=O
- NAD(+) (MNXM8; chebi:57540), C21H26N7O14P2, charge -1, SMILES NC(=O)C1=CC=C[N+]([C@@H]2O[C@H](COP(=O)([O-])OP(=O)([O-])OC[C@H]3O[C@@H](N4C=NC5=C4N=CN=C5N)[C@H](O)[C@@H]3O)[C@@H](O)[C@H]2O)=C1
- H2O (WATER; mnx:WATER), H2O, charge 0, SMILES [H]O[H]
EC numbers: 1.14.13

The same reaction in each source database:
- MetaCyc RXN-17360: 4-hydroxyprotoasukamycin + NADH + dioxygen + H+ => asukamycin + NAD+ + H2O
- Rhea 75139: 4-hydroxyprotoasukamycin + NADH + O2 + H(+) = asukamycin + NAD(+) + H2O
- ModelSEED rxn40567: NADH + O2 + H+ + 4-hydroxyprotoasukamycin = H2O + NAD + Asukamycin
